TRPMLs in endocytic, phagocytic and autophagic pathways and tumor progression
Endolysosomal TRPMLs in Cancer. Mengnan Xu, et al. Biomolecules. 2021 Jan;11(1):65. PMC7825278, F1

TRPMLs in endocytic, phagocytic and autophagic pathways and tumor progression. TRPMLs are predominately located on the endolysosomal pathway, and they have been involved in endocytic, phagocytic and autophagic pathways. In the tumor microenvironment, autophagy is activated to help cancer cells digest damaged or nonessential proteins and organelles, meeting the increased energy and nutrient demand of cancer cells. By releasing intraluminal Ca2+, TRPMLs have been implicated in intracellular Ca2+signaling, endolysosome trafficking, and lysosomal functions, further regulating autophagy. First, TRPML1 activates calmodulin (CaM)/CaMKKβ/AMPK pathway to promote autophagosome formation. Second, TRPML1 activates CaM/CaN/TFEB pathway to continuously supply lysosome and autophagy proteins. Third, TRPML1 maintains mTORC1 activity to prevent cancer cell death and promote lysosome reformation. In normal fed conditions, mTORC1 phosphorylates TRPML1 at S571 and S576 to inhibit its activity. Starvation reduces mTORC1 activity and disinhibits TRPML1. This subsequently promotes mTORC1 activity, preventing cell death. Fourth, TRPML1 stimulates Apoptosis-linked gene-2 (ALG-2)-dependent lysosome centripetal movement to facilitate autophagosome-lysosome fusion. Fifth, TRPML1 increases lysosomal degradative functions, likely through controlling lysosomal pH. Sixth, TRPML1 increases Syt7-dependent lysosomal exocytosis, releasing hydrolases, ATP and H+ to extracellular spaces. These may change tumor microenvironment, promote ECM degradation, and facilitate tumor progression. By promoting lysosomal exocytosis, TRPML1 may also participate in drug resistance by releasing sequestrated anticancer drugs. Due to the functional redundancy between the TRPML proteins, TRPML2 and TRPML3 may also contribute to some of these events to regulate cancer development. Therefore, TRPMLs orchestrate all these cellular events to help cancer cells maintain high autophagic flux and adapt to the tumor microenvironment.
